A KEGG ortholog group

## Functional classification
- KEGG Orthology (KO) > Brite Hierarchies > Protein families: genetic information processing > Transcription factors
- Transcription factors > Prokaryotic type > Helix-turn-helix > LuxR family

This ortholog is LuxR family transcriptional regulator, quorum-sensing system regulator VjbR.
KEGG ortholog K21697
Symbol: vjbR

## Cross-references
- COG: COG2771

## References
- Uzureau S et al. Mutations of the quorum sensing-dependent regulator VjbR lead to drastic surface modifications in Brucella melitensis. J Bacteriol 189:6035-47 (2007) PMID:17557825
- Delrue RM et al. A quorum-sensing regulator controls expression of both the type IV secretion system and the flagellar apparatus of Brucella melitensis. Cell Microbiol 7:1151-61 (2005) PMID:16008582
